1,2-dihydroxynaphthalene dioxygenase
EC 1.13.11.56
Class: Oxidoreductases > Acting on single donors with incorporation of molecular oxygen (oxygenases) > With incorporation of two atoms of oxygen
Systematic name: naphthalene-1,2-diol:oxygen oxidoreductase
Also called: 1,2-DHN dioxygenase; DHNDO; 1,2-dihydroxynaphthalene oxygenase; 1,2-dihydroxynaphthalene:oxygen oxidoreductase

Reaction
- naphthalene-1,2-diol + O2 = 2-hydroxy-2H-chromene-2-carboxylate

Reactions in KEGG
- Naphthalene-1,2-diol + Oxygen <=> 2-Hydroxychromene-2-carboxylate (R04117)

Substrates
- naphthalene-1,2-diol; O2

Products
- 2-hydroxy-2H-chromene-2-carboxylate

Pathways
- Naphthalene degradation (map00626)
- Metabolic pathways (map01100)
- Microbial metabolism in diverse environments (map01120)

Comment
- This enzyme is involved in naphthalene degradation. Requires Fe2+.

Orthologs
- 1,2-dihydroxynaphthalene dioxygenase (nahC, K14583)

History
- EC 1.13.11.56 created 2010, modified 2010

References
- Kuhm AE et al. Purification and characterization of a 1,2-dihydroxynaphthalene dioxygenase from a bacterium that degrades naphthalenesulfonic acids. J Bacteriol 173:3795-802 (1991) PMID:2050635
- Keck A et al. Identification and functional analysis of the genes for naphthalenesulfonate catabolism by Sphingomonas xenophaga BN6. Microbiology 152:1929-40 (2006) PMID:16804169
- Patel TR and Barnsley EA. Naphthalene metabolism by pseudomonads: purification and properties of 1,2-dihydroxynaphthalene oxygenase. J Bacteriol 143:668-73 (1980) PMID:7204331
